One subsystem of iCstr1115FB23 (BioModels MODEL2304270002), a genome-scale metabolic model of Corynebacterium striatum: 4 reactions and 1 gene.

- 2-Oxoglutarate + L-Isoleucine <=> (S)-3-Methyl-2-oxopentanoate + L-Glutamate in the default. Isoleucine transaminase (EC 2.6.1.42), encoded by I6I72_RS11490 [I6I72_11490].
- 2-Oxoglutarate + L-Leucine <=> 4-Methyl-2-oxopentanoate + L-Glutamate in the default. Leucine transaminase (EC 2.6.1.42, 2.6.1.6, 2.6.1.67), encoded by I6I72_RS11490 [I6I72_11490].
- 4-Methyl-2-oxopentanoate + L-Glutamate => 2-Oxoglutarate + L-Leucine in the default. Leucine transaminase (irreversible) (EC 2.6.1.42, 2.6.1.6, 2.6.1.67), no gene assigned.
- 2-Oxoglutarate + L-Valine <=> 3-Methyl-2-oxobutanoate + L-Glutamate in the default. Valine transaminase (EC 2.6.1.42, 2.6.1.6), encoded by I6I72_RS11490 [I6I72_11490].

Subsystem: Glucosinolate biosynthesis